RHEA:51520: reticuline N-methyltransferase

Enzyme classification: EC 2.1.1.337, reticuline N-methyltransferase
Equation: (S)-reticuline + S-adenosyl-L-methionine = (S)-tembetarine + S-adenosyl-L-homocysteine + H(+)
Participants:
- (S)-reticuline [(S)-reticulinium(1+)]: CHEBI:57873; formula C19H24NO4, charge 1; SMILES COc1ccc(C[C@H]2c3cc(O)c(OC)cc3CC[NH+]2C)cc1O
- S-adenosyl-L-methionine [S-adenosyl-L-methionine zwitterion]: CHEBI:59789; formula C15H23N6O5S, charge 1; SMILES C[S+](CC[C@H]([NH3+])C(=O)[O-])C[C@H]1O[C@@H](n2cnc3c(N)ncnc32)[C@H](O)[C@@H]1O
- (S)-tembetarine: CHEBI:134199; formula C20H26NO4, charge 1; SMILES COc1ccc(C[C@H]2c3cc(O)c(OC)cc3CC[N+]2(C)C)cc1O
- S-adenosyl-L-homocysteine [S-adenosyl-L-homocysteine zwitterion]: CHEBI:57856; formula C14H20N6O5S, charge 0; SMILES Nc1ncnc2c1ncn2[C@@H]1O[C@H](CSCC[C@H]([NH3+])C(=O)[O-])[C@@H](O)[C@H]1O
- H(+) [hydron]: CHEBI:15378; formula H, charge 1; SMILES [H+]
Reaction SMILES (left to right): COC1=CC=C(C[C@H]2C3=C(C=C(OC)C(O)=C3)CC[NH+]2C)C=C1O.C[S+](CC[C@H]([NH3+])C(=O)[O-])C[C@H]1O[C@@H](N2C=NC3=C2N=CN=C3N)[C@H](O)[C@@H]1O>>COC1=CC=C(C[C@H]2C3=C(C=C(OC)C(O)=C3)CC[N+]2(C)C)C=C1O.NC1=NC=NC2=C1N=CN2[C@@H]1O[C@H](CSCC[C@H]([NH3+])C(=O)[O-])[C@@H](O)[C@H]1O.[H+]
Status: approved, chemically balanced.
Cross-references: MetaCyc RXN-18426; KEGG R11595

Enzymes curated in Swiss-Prot (2 proteins, 2 organisms):
- Papaver somniferum (Opium poppy): RNMT, Reticuline N-methyltransferase (A0A1C9U5X5; experimental; PMID:27634038)
- Thalictrum flavum subsp. glaucum (Yellow meadow rue): PavNMT, Pavine N-methyltransferase (C3SBW0; physiological direction left-to-right; experimental; PMID:27573242)

Literature: PMID:27573242, PMID:27634038
